# PdxR3 - Frankineae/Propionibacterineae/Pseudonocardiaceae

Organism: Frankineae/Propionibacterineae/Pseudonocardiaceae
Source: RegPrecise 3
Regulator type: Transcription factor
Genomes: Nocardioides sp. JS614 (1 genes); Saccharopolyspora erythraea NRRL 2338 (1 genes); Nakamurella multipartita DSM 44233 (4 genes)
Most common sites: CAGGCCACTCT-(4)-CGATTGGCTAT-(7)-AAGGCCAATCT, GAGTCCAATTA-(4)-ATATTGGACTT-(7)-AATACCAATAT, CAGACCAGTTT-(4)-CAACTGGTACT-(7)-CAGACCACATT

Regulated gene orthologs, most conserved first:
- COG2364 (putative integral membrane protein): 3 of 3 genomes (Noca_3372, SACE_7002, Namu_3401)
- Amir_5405 (putative integral membrane protein): 1 of 3 genomes (Namu_3400)
- pdxT (Pyridoxine biosynthesis glutamine amidotransferase, glutaminase subunit (EC 2.4.2.-)): 1 of 3 genomes (Namu_3399)
- Amir_2110 (protein of unknown function DUF28): 1 of 3 genomes (Namu_3398)

Biological process: Pyridoxine biosynthesis
Regulator family: GntR/MocR
